Nitrogen metabolism in Mycobacterium bovis (strain BCG / Pasteur 1173P2)

Class: Nitrogen metabolism

Member: Peroxynitrite isomerase 1, gene BCG_0865c, UniProt A1KGU6, EC 5.99.-.-
  peroxynitrite => nitrate [RHEA:63116]
  Cofactors: heme b
  Function: Heme-binding protein able to scavenge peroxynitrite and to protect free L-tyrosine against peroxynitrite-mediated nitration, by acting as a peroxynitrite isomerase that converts peroxynitrite to nitrate. Therefore, this protein likely plays a role in peroxynitrite sensing and in the detoxification of reactive nitrogen and oxygen species (RNS and ROS, respectively). Is able to bind nitric oxide (NO) in vitro, but may act as a sensor of peroxynitrite levels in vivo.
  Evidence for the pathway: by sequence model
Member: Peroxynitrite isomerase 2, gene BCG_2730c, UniProt A1KM55, EC 5.99.-.-
  peroxynitrite => nitrate [RHEA:63116]
  Cofactors: heme b
  Evidence for the pathway: by sequence model
